MNXR156501: Lipopolysaccharide with a short O-antigenconsisting of 15 repeat unitsgroup O:38 export

Reaction: Extracellular lipopolysaccharide group O:38 with a short O antigen polysaccharide (MNXM1092115) [side 1] = Extracellular lipopolysaccharide group O:38 with a short O antigen polysaccharide (MNXM1092115) [side 2]
Mass and charge balanced. Transport between compartments.

The same reaction in each source database:
- BiGG EX_LPS38_ST_e (Lipopolysaccharide with a short O-antigenconsisting of 15 repeat unitsgroup O:38 export): Extracellular lipopolysaccharide group O:38 with a short O antigen polysaccharide [model boundary] = Extracellular lipopolysaccharide group O:38 with a short O antigen polysaccharide [extracellular]
- BiGG LPS38TST (Lipopolysaccharide with a short O-antigen consisting of 15 repeat units group O:38 lpt translocase via ATP binding cassette): Extracellular lipopolysaccharide group O:38 with a short O antigen polysaccharide [extracellular] = Extracellular lipopolysaccharide group O:38 with a short O antigen polysaccharide [periplasm]
